A biotransformation pathway from the EAWAG-BBD package
Organic sulfur compounds found in petroleum lead to the formation of sulfur dioxide during combustion. Sulfur dioxide emissions can poison catalytic converters, cause acid deposition and increase diesel particulate emissions. Polycyclic aromatic sulfur heterocycles (PASHs), such as benzothiophene, account for a large fraction of this organic sulfur content ([http://www.ncbi.nlm.nih.gov/pubmed/16574137|Liang et al., 2006]). Microbial desulfurization processes are of particular interest as a means to reduce the petroleum sulfur content and minimize pollution. Several microorganisms are able to incorporate the sulfur from benzothiophene into cell biomass. This desulfurization process involves sulfur-specific degradation via the cleavage of carbon-sulfur bonds. Benzothiophene is first oxidized to Benzothiophene-S,S-dioxide and subsequent thiophene ring opening via cleavage of the aryl C-S bond in a mechanism similar to dibenzothiophene desulfurization ([http://www.ncbi.nlm.nih.gov/pubmed/9782503|Gilbert et al., 1998] and [http://www.ncbi.nlm.nih.gov/pubmed/12147483|Kirimura et al., 2002]). The final desulfination step in Gordona sp. strain 213E is thought to occur by oxygenase-catalyzed hydroxylation of the C-S carbon. In this case, an enol product is formed but quickly tautomerizes to the aldehyde upon release from the enzyme ([http://www.ncbi.nlm.nih.gov/pubmed/9782503|Gilbert et al., 1998]). If this aldehyde is oxidized to the carboxylate, it forms 2-hydroxyphenylacetate, a compound found in the styrene pathway. The desulfination product in Paenibacillus sp. strain A11-2 is o-hydroxystyrene via a sulfinase also capable of dibenzothiophene desulfination ([http://www.ncbi.nlm.nih.gov/pubmed/12743754|Konishi et al., 2003]). Dibenzothiophene has both a desulfurization pathway and a pathway for complete metabolism of the compound. The latter pathway may also occur for benzothiophene.

Pathway: Benzothiophene Desulfurization (enviPath, EAWAG-BBD).